Organism: Homo sapiens

Regulation collected from pathway and interaction resources:
PIAS2 (E3 SUMO-protein ligase PIAS2) acts on [this gene product] [HPRD, HPRD-phos, Lit-BM-17, SPIKE; PMID 11477070, 12526767, 16189514]
AR (Androgen receptor) inhibits [this gene product] [IntAct, Lit-BM-17, NetPath, Wang; PMID 17510388, 12612053]
PRKN (E3 ubiquitin-protein ligase parkin) inhibits [this gene product] [HINT, SIGNOR; PMID 17846173, 19229105]
AKT1 (RAC-alpha serine/threonine-protein kinase) activates [this gene product] [PhosphoSite, SIGNOR; PMID 32858971]
MAPKAPK5 (MAP kinase-activated protein kinase 5) activates [this gene product] [SIGNOR; PMID 25383140]
PRKACA (cAMP-dependent protein kinase catalytic subunit alpha) acts on [this gene product] [PhosphoSite; PMID 31353306]
Signalling regulators without a cited paper, each activates [this gene product]: DYRK2, RPS6KA2, STK17A [Wang]
E2F4 (Transcription factor E2F4) induces transcription of [this gene product] [DoRothEA-A, PAZAR, RegNetwork, TRED, DoRothEA confidence A; PMID 21247883]
SMARCA4 (SWI/SNF-related matrix-associated actin-dependent regulator of chromatin subfamily A member 4) regulates transcription of [this gene product] [PAZAR; PMID 19505939]
Phosphorylation at Thr125 by AKT1 [PhosphoSite, SIGNOR; PMID 32858971]
Sumoylation at Lys130 by PIAS2 [HPRD; PMID 11477070, 12526767]
Phosphorylation at Thr154 by PRKACA [PhosphoSite]
Binding partners, no direction known: BBS1 [HINT, IntAct, Lit-BM-17; PMID 18000879, 32814053, 21097510]; DAXX [HINT, HPRD, IntAct, KEGG, Lit-BM-17, SPIKE; PMID 15983381, 32814053, 17145710]; EFCAB6 [HPRD, Lit-BM-17, NetPath; PMID 12612053]; OTUB1 [HINT, IntAct; PMID 26752685, 32814053]; [this gene product] [BioGRID, HINT, HPRD, IntAct, Lit-BM-17, NetPath; PMID 12761214, 12796482, 12855764, 14665635, 14713311, 18922803, 20304780, 12851414, 15502874, 15894486, 15983381, 16390825, 18570440, 20156966, 21893204, 24947010, 15525661, 17331951, 12612053, 17510388]; SOD1 [BioGRID, Lit-BM-17; PMID 20406884, 24947010]; TP53 [BioGRID, KEGG; PMID 22683601]

Intercellular roles and location: extracellular, intracellular, plasma membrane
NetPath pathways: Androgen receptor (AR)

Target: PARK7
Identifier: Q99497
Protein name: Parkinson disease protein 7